Organism: Escherichia coli O6:K15:H31 (strain 536 / UPEC)

Sub-pathway: dUMP from dCTP (dUTP route)
Step 1 of 2: dCTP deaminase, gene dcd (ECP_2105), UniProt Q0TG25, EC 3.5.4.13
  dCTP + H2O + H(+) = dUTP + NH4(+) [RHEA:22680]
  Function: Catalyzes the deamination of dCTP to dUTP.
  Evidence for the pathway: by sequence model
Step 2 of 2: Deoxyuridine 5'-triphosphate nucleotidohydrolase, gene dut (ECP_3738), UniProt Q0TBG9, EC 3.6.1.23
  dUTP + H2O = dUMP + diphosphate + H(+) [RHEA:10248]
  Cofactors: Mg(2+)
  Evidence for the pathway: by sequence model

Pathway: dUMP biosynthesis (pyrimidine metabolism) in Escherichia coli O6:K15:H31 (strain 536 / UPEC).
